# rno-miR-134-5p

Organism: Rattus norvegicus
Source: miRTarBase
Content: experimentally tested microRNA to target interactions; genes are those of the organism named

Repressed targets with strong evidence (2):
- Limk1 (LIM domain kinase 1): Luciferase reporter assay, Northern blot, qRT-PCR; PMID 16421561
- Pum2 (pumilio RNA-binding family member 2): Luciferase reporter assay (site UAUACCUUGUAAAGUCACAAAAAA); PMID 19197241
